ModelSEED biochemistry: EC 2.5.1 (part 3 of 5)

529 reactions.

1,2-dibromoethane:glutathione ethylenetransferase (rxn32144): GSH + 1,2-Dibromoethane <=> H+ + 2 HBr + Glutathione episulfonium ion. EC 2.5.1.18; KEGG R07113; also called 1,2-Dibromoethane:glutathione R-transferase; 1,2-dibromoethane:glutathione ethylenetransferase (episulfonium-forming); obsolete duplicate of rxn04916, rxn32141, rxn32147, rxn32152
1,2-dibromoethane:glutathione ethylenetransferase (rxn32147): GSH + 1,2-Dibromoethane <=> H+ + 2 HBr + Glutathione episulfonium ion. EC 2.5.1.18; KEGG R07113; also called 1,2-Dibromoethane:glutathione R-transferase; 1,2-dibromoethane:glutathione ethylenetransferase (episulfonium-forming); obsolete duplicate of rxn04916, rxn32141, rxn32144, rxn32152
1,2-dibromoethane:glutathione ethylenetransferase (rxn32152): GSH + 1,2-Dibromoethane <=> H+ + 2 HBr + Glutathione episulfonium ion. EC 2.5.1.18; KEGG R07113; also called 1,2-Dibromoethane:glutathione R-transferase; 1,2-dibromoethane:glutathione ethylenetransferase (episulfonium-forming); obsolete duplicate of rxn04916, rxn32141, rxn32144, rxn32147
RXN-13673.c (rxn37744): GSH + 4-hydroxy-2-nonenal <=> 4-hydroxy-2-nonenal-glutathione conjugate. EC 2.5.1.18; dG'0 -5.4 +/- 0.6 kcal/mol (eQuilibrator); MetaCyc RXN-13673
GSHTRAN-RXN.d (rxn38137): GSH + RX <=> H+ + Halide + S-Substituted-Glutathione. EC 2.5.1.18; MetaCyc GSHTRAN-RXN; also called GST; Glutathione S-alkyltransferase; Glutathione S-aralkyltransferase; Glutathione S-aryltransferase; not balanced as written (CI:1); obsolete duplicate of rxn19876, rxn27922, rxn38138
GSHTRAN-RXN.e (rxn38138): GSH + RX <=> H+ + Halide + S-Substituted-Glutathione. EC 2.5.1.18; MetaCyc GSHTRAN-RXN; also called GST; Glutathione S-alkyltransferase; Glutathione S-aralkyltransferase; Glutathione S-aryltransferase; not balanced as written (CI:1); obsolete duplicate of rxn19876, rxn27922, rxn38137
GST-RXN.d (rxn38139): GSH + Dinitrochlorobenzene <=> H+ + Cl- + S-(2,4-Dinitrophenyl)glutathione. EC 2.5.1.18; MetaCyc GST-RXN; Rhea 51220, 51221, 51222, 51223; obsolete duplicate of rxn19877, rxn27923, rxn38140
GST-RXN.e (rxn38140): GSH + Dinitrochlorobenzene <=> H+ + Cl- + S-(2,4-Dinitrophenyl)glutathione. EC 2.5.1.18; MetaCyc GST-RXN; Rhea 51220, 51221, 51222, 51223; obsolete duplicate of rxn19877, rxn27923, rxn38139
unnamed reaction (rxn40642): GSH + monochlorobimane <=> H+ + Cl- + (glutathion-S-yl)-bimane. EC 2.5.1.18; MetaCyc RXN-19573
Phosphoenolpyruvate:3-phosphoshikimate 5-O-(1-carboxyvinyl)-transferase (rxn02476): Phosphoenolpyruvate + 3-phosphoshikimate <=> Phosphate + 5-O--1-Carboxyvinyl-3-phosphoshikimate. EC 2.5.1.19; dG'0 -3.2 +/- 0.6 kcal/mol (eQuilibrator); KEGG R03460; MetaCyc 2.5.1.19-RXN; BiGG ARO1_5, PSCVT, PSCVTi; Rhea 21256, 21257, 21258, 21259; also called 3-enolpyruvylshikimate 5-phosphate synthase; 3-enolpyruvylshikimic acid-5-phosphate synthetase; 3-phosphoshikimate 1-carboxyvinyltransferase; 3-phosphoshikimate 1-carboxyvinyltransferase, irreversible
3-phosphoshikimate 1-carboxyvinyltransferase (rxn33166): Phosphoenolpyruvate + 3-phosphoshikimate <=> Phosphate + 5-O--1-Carboxyvinyl-3-phosphoshikimate. EC 2.5.1.19; dG'0 -3.2 +/- 0.6 kcal/mol (eQuilibrator); KEGG R03460; MetaCyc 2.5.1.19-RXN; BiGG ARO1_5, PSCVT, PSCVTi; Rhea 21256, 21257, 21258, 21259; also called 3-enolpyruvylshikimate 5-phosphate synthase; 3-enolpyruvylshikimic acid-5-phosphate synthetase; 3-phosphoshikimate 1-carboxyvinyltransferase, irreversible; 3-phosphoshikimate1-carboxyvinyltransferase; obsolete duplicate of rxn02476
unnamed reaction (rxn44480): Phosphate => Phosphoenolpyruvate + 3-phosphoshikimate. EC 2.5.1.19; MetaCyc 2.5.1.19-RXN; not balanced as written (MI:C:-10/H:-9/O:-10/P:-1|CI:4)
poly-cis-polyprenyl-diphosphate:isopentenyl-diphosphate polyprenyl-cis-transferase (rxn06529): Isopentenyldiphosphate + poly-cis-Polyprenyl diphosphate <=> PPi + Rubber. EC 2.5.1.20; KEGG R08400; also called poly-cis-Polyprenyl-diphosphate:isopentenyl-diphosphate; polyprenyl-cis-transferase; polyprenylcistransferase; not balanced as written (MI:C:-10/H:-18/O:-7/P:-2/R:2|CI:2)
poly-cis-Polyprenyl-diphosphate:isopentenyl-diphosphate polyprenylcistransferase (rxn15434): Isopentenyldiphosphate <=> PPi + H+ + Rubber. EC 2.5.1.20; KEGG R03917; not balanced as written (MI:H:1/R:2|CI:1)
squalene synthase (rxn04147): NADPH + H+ + 2 Farnesyldiphosphate => NADP + 2 PPi + Supraene. EC 2.5.1.21; KEGG R06223; MetaCyc RXN-13162; BiGG SQLS; Rhea 32295, 32296, 32297, 32298; also called Farnesyl-diphosphate farnesyltransferase
squalene synthase (rxn23431): H+ + 2 Farnesyldiphosphate + NADH-P-OR-NOP <=> 2 PPi + Supraene + NAD-P-OR-NOP. EC 2.5.1.21; MetaCyc RXN-13162
farnesyltransferase (rxn28880): NADH + H+ + Presqualene diphosphate => NAD + PPi + Supraene. EC 2.5.1.21; also called Presqualene diphosphate:farnesyl-diphosphate farnesyltransferase; SQS; farnesyl-diphosphate farnesyltransferase; farnesyl-diphosphate:farnesyl-diphosphate farnesyltransferase
Farnesyl-diphosphate farnesyltransferase (rxn32418): NADPH + H+ + 2 Farnesyldiphosphate => NADP + 2 PPi + Supraene. EC 2.5.1.21; KEGG R06223; MetaCyc RXN-13162; BiGG SQLS; Rhea 32295, 32296, 32297, 32298; also called Squalene synthase; squalene synthase; obsolete duplicate of rxn04147
Presqualene diphosphate:farnesyl-diphosphate farnesyltransferase (rxn33654): NADH + H+ + Presqualene diphosphate => NAD + PPi + Supraene. EC 2.5.1.21; also called SQS; farnesyl-diphosphate farnesyltransferase; farnesyl-diphosphate:farnesyl-diphosphate farnesyltransferase; farnesyltransferase; obsolete duplicate of rxn28880, rxn38678
squalene synthase (rxn37182): NADH + H+ + 2 Farnesyldiphosphate => NAD + 2 PPi + Supraene. EC 2.5.1.21; MetaCyc RXN-13162; Rhea 32299, 32300, 32301, 32302
SQS (rxn38676): H+ + Presqualene diphosphate + NADH-P-OR-NOP <=> PPi + Supraene + NAD-P-OR-NOP. EC 2.5.1.21; MetaCyc RXN66-281; also called farnesyl-diphosphate farnesyltransferase; farnesyl-diphosphate:farnesyl-diphosphate farnesyltransferase; farnesyltransferase; presqualene synthase
SQS (rxn38678): NADH + H+ + Presqualene diphosphate => NAD + PPi + Supraene. EC 2.5.1.21; also called Presqualene diphosphate:farnesyl-diphosphate farnesyltransferase; farnesyl-diphosphate farnesyltransferase; farnesyl-diphosphate:farnesyl-diphosphate farnesyltransferase; farnesyltransferase; obsolete duplicate of rxn28880, rxn33654
S-Adenosylmethioninamine:propane-1,3-diamine 3-aminopropyltransferase (rxn02343): 1,3-Propanediamine + S-Adenosylmethioninamine => 2 H+ + 5-Methylthioadenosine + Bis(3-aminopropyl)amine. EC 2.5.1.23; KEGG R03271; MetaCyc SYM-NORSPERMIDINE-SYNTHASE-RXN; Rhea 23244, 23245, 23246, 23247; also called 3-aminopropyltransferase; S-Adenosylmethioninamine:propane-1,3-diamine; sym-norspermidine synthase
S-Adenosyl-L-methionine:N6-(delta2-isopentenyl)-adenine 3-(3-amino-3-carboxypropyl)-transferase (rxn02645): S-Adenosyl-L-methionine + N6-Dimethylallyladenine => 5-Methylthioadenosine + Discadenine. EC 2.5.1.24; KEGG R03726; MetaCyc DISCADENINE-SYNTHASE-RXN; also called 3-(3-amino-3-carboxypropyl)-transferase; S-Adenosyl-L-methionine:N6-(delta2-isopentenyl)-adenine; S-adenosyl-L-methionine:6-N-(delta2-isopentenyl)-adenine 3-(3-amino-3-carboxypropyl)-transferase; discadenine synthase
S-Adenosyl-L-methionine:tRNA-uridine 3-(3-amino-3-carboxypropyl)transferase (rxn06297): S-Adenosyl-L-methionine + tRNA uridine <=> H+ + 5-Methylthioadenosine + tRNA 3-(3-amino-3-carboxypropyl)-uridine. EC 2.5.1.25; KEGG R03019; also called 3-(3-amino-3-carboxypropyl)transferase; S-Adenosyl-L-methionine:tRNA-uridine
tRNA-uridine aminocarboxypropyltransferase (rxn17639): S-Adenosyl-L-methionine + tRNA-uridines <=> H+ + 5-Methylthioadenosine + CPD-8539. EC 2.5.1.25; MetaCyc 2.5.1.25-RXN, RXN-21179; also called S-adenosyl-L-methionine:tRNA-uridine 3-(3-amino-3-carboxypropyl)transferase
unnamed reaction (rxn43518): S-Adenosyl-L-methionine + 16S-rRNA-uracil1498 <=> H+ + 5-Methylthioadenosine + CPD-8539. EC 2.5.1.25; MetaCyc 2.5.1.25-RXN
1-Acyl-glycerone-3-phosphate:long-chain-alcohol O-3-phospho-2-oxopropanyltransferase (rxn06644): Long-chain alcohol + Acylglycerone phosphate <=> Long-chain acid anion + O-Alkylglycerone phosphate. EC 2.5.1.26; KEGG R04311; also called 1-Acyl-glycerone-3-phosphate:long-chain-alcohol; O-3-phospho-2-oxopropanyltransferase; not balanced as written (MI:C:3/H:5|CI:-1)
alkyldihydroxyacetone phosphate synthetase (rxn19138): 1-ACYL-GLYCERONE-3-PHOSPHATE + Long-chain-alcohols <=> H+ + 1-alkyl-glycerone 3-phosphate + Long-Chain-Carboxylates. EC 2.5.1.26; MetaCyc ALKYLGLYCERONE-PHOSPHATE-SYNTHASE-RXN; also called 1-acyl-glycerone-3-phosphate:long-chain-alcohol O-3-phospho-2-oxopropanyltransferase; DHAP-AT; alkyl DHAP synthetase; alkyl-DHAP; not balanced as written (MI:C:-12/H:-23|CI:1)
unnamed reaction (rxn47814): CPD-415 + Long-chain-alcohols <=> H+ + 1-alkyl-glycerone 3-phosphate + Long-Chain-Fatty-Acids. EC 2.5.1.26; MetaCyc ALKYLGLYCERONE-PHOSPHATE-SYNTHASE-RXN; not balanced as written (MI:C:-12/H:-24)
2-Isopentenyl-diphosphate:AMP delta2-isopentenyltransferase (rxn02836): AMP + DMAPP => PPi + Isopentenyl-AMP. EC 2.5.1.27; KEGG R04038; MetaCyc RXN-4307; Rhea 15285, 15286, 15287, 15288; also called adenylate dimethylallyltransferase; adenylate isopentenyltransferase; cytokinin synthase; dimethylallyl-diphosphate:AMP dimethylallyltransferase
cytokinin synthase (rxn23922): AMP + DMAPP => PPi + Isopentenyl-AMP. EC 2.5.1.27; KEGG R04038; MetaCyc RXN-4307; Rhea 15285, 15286, 15287, 15288; also called 2-Isopentenyl-diphosphate:AMP delta2-isopentenyltransferase; 2-isopentenyl-diphosphate:AMP delta2-isopentenyltransferase; adenylate dimethylallyltransferase; adenylate isopentenyltransferase; obsolete duplicate of rxn02836, rxn23923
cytokinin synthase (rxn23923): AMP + DMAPP => PPi + Isopentenyl-AMP. EC 2.5.1.27; KEGG R04038; MetaCyc RXN-4307; Rhea 15285, 15286, 15287, 15288; also called 2-Isopentenyl-diphosphate:AMP delta2-isopentenyltransferase; 2-isopentenyl-diphosphate:AMP delta2-isopentenyltransferase; adenylate dimethylallyltransferase; adenylate isopentenyltransferase; obsolete duplicate of rxn02836, rxn23922
Dimethylallyl-diphosphate:isopentenyl-diphosphate dimethylallylcistransferase (rxn01214): Isopentenyldiphosphate + DMAPP => PPi + Neryl diphosphate. EC 2.5.1.28; KEGG R01659; MetaCyc DIMETHYLALLYLCISTRANSFERASE-RXN; Rhea 11328, 11329, 11330, 11331; also called Dimethylallyl-diphosphate:isopentenyl-diphosphate; dimethylallylcistransferase; neryl-diphosphate synthase
trans,trans-Farnesyl-diphosphate:isopentenyl-diphosphate farnesyltranstransferase (rxn01486): Isopentenyldiphosphate + Farnesyldiphosphate => PPi + Geranylgeranyl diphosphate. EC 2.5.1.29; KEGG R02061; MetaCyc FARNESYLTRANSTRANSFERASE-RXN; BiGG FRTT; Rhea 17653, 17654, 17655, 17656; also called (2E,6E)-farnesyl-diphosphate:isopentenyl-diphosphate farnesyltranstransferase; farnesyltransferase; farnesyltranstransferase; farnesyltranstransferase (obsolete)
geranylgeranyl pyrophosphate synthetase (rxn19689): Isopentenyldiphosphate + Farnesyldiphosphate => PPi + Geranylgeranyl diphosphate. EC 2.5.1.29; KEGG R02061; MetaCyc FARNESYLTRANSTRANSFERASE-RXN; BiGG FRTT; Rhea 17653, 17654, 17655, 17656; also called (2E,6E)-farnesyl-diphosphate:isopentenyl-diphosphate farnesyltranstransferase; farnesyltransferase; farnesyltranstransferase; farnesyltranstransferase (obsolete); obsolete duplicate of rxn01486, rxn19690, rxn19691, rxn38099
geranylgeranyl pyrophosphate synthetase (rxn19690): Isopentenyldiphosphate + Farnesyldiphosphate => PPi + Geranylgeranyl diphosphate. EC 2.5.1.29; KEGG R02061; MetaCyc FARNESYLTRANSTRANSFERASE-RXN; BiGG FRTT; Rhea 17653, 17654, 17655, 17656; also called (2E,6E)-farnesyl-diphosphate:isopentenyl-diphosphate farnesyltranstransferase; farnesyltransferase; farnesyltranstransferase; farnesyltranstransferase (obsolete); obsolete duplicate of rxn01486, rxn19689, rxn19691, rxn38099
geranylgeranyl pyrophosphate synthetase (rxn19691): Isopentenyldiphosphate + Farnesyldiphosphate => PPi + Geranylgeranyl diphosphate. EC 2.5.1.29; KEGG R02061; MetaCyc FARNESYLTRANSTRANSFERASE-RXN; BiGG FRTT; Rhea 17653, 17654, 17655, 17656; also called (2E,6E)-farnesyl-diphosphate:isopentenyl-diphosphate farnesyltranstransferase; farnesyltransferase; farnesyltranstransferase; farnesyltranstransferase (obsolete); obsolete duplicate of rxn01486, rxn19689, rxn19690, rxn38099
Lumped Geranylgeranyl Pyrophosphate Synthesis (rxn34024): Isopentenyldiphosphate + trans trans farnesyl dipho <=> PPi + Geranylgeranyl diphosphate. EC 2.5.1.29; not balanced as written (CPDFORMERROR)
trans,trans-farnesyl-diphosphate:isopentenyl-diphosphate farnesyltranstransferase (rxn38099): Isopentenyldiphosphate + Farnesyldiphosphate => PPi + Geranylgeranyl diphosphate. EC 2.5.1.29; KEGG R02061; MetaCyc FARNESYLTRANSTRANSFERASE-RXN; BiGG FRTT; Rhea 17653, 17654, 17655, 17656; also called (2E,6E)-farnesyl-diphosphate:isopentenyl-diphosphate farnesyltranstransferase; farnesyltransferase; farnesyltranstransferase; farnesyltranstransferase (obsolete); obsolete duplicate of rxn01486, rxn19689, rxn19690, rxn19691
(2E,6E)-farnesyl-diphosphate:isopentenyl-diphosphate farnesyltranstransferase (adding 4 isopentenyl units) (rxn16108): 4 Isopentenyldiphosphate + Farnesyldiphosphate => 4 PPi + all-trans-Heptaprenyl diphosphate. EC 2.5.1.30; KEGG R09247; MetaCyc TRANS-HEXAPRENYLTRANSTRANSFERASE-RXN; Rhea 27794, 27795, 27796, 27797; also called HepPP synthase; HepPS; all-trans-heptaprenyl-diphosphate synthase; heptaprenyl diphosphate synthase
HepPP synthase (rxn29018): 4 Isopentenyldiphosphate + Farnesyldiphosphate => 4 PPi + all-trans-Heptaprenyl diphosphate. EC 2.5.1.30; KEGG R09247; MetaCyc TRANS-HEXAPRENYLTRANSTRANSFERASE-RXN; Rhea 27794, 27795, 27796, 27797; also called (2E,6E)-farnesyl-diphosphate:isopentenyl-diphosphate farnesyltranstransferase (adding 4 isopentenyl units); HepPS; all-trans-heptaprenyl-diphosphate synthase; heptaprenyl diphosphate synthase; obsolete duplicate of rxn16108, rxn29019
HepPP synthase (rxn29019): 4 Isopentenyldiphosphate + Farnesyldiphosphate => 4 PPi + all-trans-Heptaprenyl diphosphate. EC 2.5.1.30; KEGG R09247; MetaCyc TRANS-HEXAPRENYLTRANSTRANSFERASE-RXN; Rhea 27794, 27795, 27796, 27797; also called (2E,6E)-farnesyl-diphosphate:isopentenyl-diphosphate farnesyltranstransferase (adding 4 isopentenyl units); HepPS; all-trans-heptaprenyl-diphosphate synthase; heptaprenyl diphosphate synthase; obsolete duplicate of rxn16108, rxn29018
(2E,6E)-farnesyl-diphosphate:isopentenyl-diphosphate cistransferase (adding 8 isopentenyl units) (rxn04308): 7 Isopentenyldiphosphate + trans,trans,cis-Geranylgeranyl diphosphate => 7 PPi + Bactoprenyl diphosphate. EC 2.5.1.31; KEGG R06447; MetaCyc RXN-8999; BiGG IPDPUPT, UDCPDPS; also called UPP synthetase; Undecaprenyl diphosphate synthase; Undecaprenyldiphosphatesynthase; bactoprenyl-diphosphate synthase
Undecaprenyl diphosphate synthase (rxn09345): 8 Isopentenyldiphosphate + Farnesyldiphosphate => 8 PPi + Bactoprenyl diphosphate. EC 2.5.1.31; KEGG R06447; MetaCyc RXN-8999; Rhea 27551, 27552, 27553, 27554
di-trans-poly-cis-decaprenylcistransferase (rxn27783): di-trans,poly-cis-decaprenyl diphosphate + IPP <=> PPi + 3 H+ + di-trans,poly-cis-undecaprenyl diphosphate. EC 2.5.1.31; also called bactoprenyl-diphosphate synthase; di-trans-poly-cis-undecaprenyl-diphosphate synthase; undecaprenyl pyrophosphate synthase; undecaprenyl-diphosphate synthase
dehydrodolichyl diphosphate synthase / DEDOL-PP synthase (DPS) (rxn31309): 7 Isopentenyldiphosphate + trans,trans,cis-Geranylgeranyl diphosphate => 7 PPi + Bactoprenyl diphosphate. EC 2.5.1.31; KEGG R06447; MetaCyc RXN-8999; BiGG IPDPUPT, UDCPDPS; also called (2E,6E)-farnesyl-diphosphate:isopentenyl-diphosphate cistransferase (adding 8 isopentenyl units); UPP synthetase; Undecaprenyl diphosphate synthase; Undecaprenyldiphosphatesynthase; obsolete duplicate of rxn04308, rxn32376
di-trans,poly-cis-Decaprenyl-diphosphate:isopentenyl-diphosphate (rxn32376): 7 Isopentenyldiphosphate + trans,trans,cis-Geranylgeranyl diphosphate => 7 PPi + Bactoprenyl diphosphate. EC 2.5.1.31; KEGG R06447; MetaCyc RXN-8999; BiGG IPDPUPT, UDCPDPS; also called (2E,6E)-farnesyl-diphosphate:isopentenyl-diphosphate cistransferase (adding 8 isopentenyl units); UPP synthetase; Undecaprenyl diphosphate synthase; Undecaprenyldiphosphatesynthase; obsolete duplicate of rxn04308, rxn31309
Geranylgeranyl-diphosphate:geranylgeranyl-diphosphate geranylgeranyltransferase (rxn01489): 2 Geranylgeranyl diphosphate => PPi + Prephytoene diphosphate. EC 2.5.1.32, 2.5.1.99; KEGG R02065; MetaCyc 2.5.1.32-RXN; Rhea 22296, 22297, 22298, 22299; also called Geranylgeranyl-diphosphate:geranylgeranyl-diphosphate; PSase; geranylgeranyl-diphosphate geranylgeranyltransferase; phytoene synthase
prephytoene diphosphate:geranylgeranyl-diphosphate geranylgeranyltransferase (rxn02945): Prephytoene diphosphate <=> PPi + 15-cis-Phytoene. EC 2.5.1.32; KEGG R04218; MetaCyc RXNARA-8002; Rhea 34479, 34480, 34481, 34482; also called PSase; geranylgeranyl-diphosphate geranylgeranyltransferase; geranylgeranyl-diphosphate:geranylgeranyl-diphosphate geranylgeranyltransferase; phytoene synthase
prephytoene diphosphate:geranylgeranyl-diphosphate geranylgeranyltransferase (rxn05031): Prephytoene diphosphate <=> PPi + Phytoene. EC 2.5.1.32; KEGG R07270; MetaCyc RXN-12245; Rhea 10916, 10917, 10918, 10919; also called PSase; geranylgeranyl-diphosphate geranylgeranyltransferase; geranylgeranyl-diphosphate:geranylgeranyl-diphosphate geranylgeranyltransferase; phytoene synthase
RXN-11976.c (rxn22285): 3,4-Dehydrolycopene => Torulene. EC 2.5.1.32; KEGG R10508; MetaCyc RXN-11976; also called lycopene cyclase; torulene synthase
15-cis-phytoene synthase (rxn23581): 2 trans,trans,cis-Geranylgeranyl diphosphate => 2 PPi + 15-cis-Phytoene. EC 2.5.1.32; MetaCyc RXN-13323
prephytoene-diphosphate synthase (rxn27520): 2 Geranylgeranyl diphosphate => PPi + Prephytoene diphosphate. EC 2.5.1.32, 2.5.1.99; KEGG R02065; MetaCyc 2.5.1.32-RXN; Rhea 22296, 22297, 22298, 22299; also called Geranylgeranyl-diphosphate:geranylgeranyl-diphosphate; Geranylgeranyl-diphosphate:geranylgeranyl-diphosphate geranylgeranyltransferase; PSase; geranylgeranyl-diphosphate geranylgeranyltransferase; obsolete duplicate of rxn01489
RXN-8002.d (rxn28382): Prephytoene diphosphate <=> PPi + Phytoene. EC 2.5.1.32; KEGG R07270; MetaCyc RXN-12245; Rhea 10916, 10917, 10918, 10919; also called PSase; geranylgeranyl-diphosphate geranylgeranyltransferase; geranylgeranyl-diphosphate:geranylgeranyl-diphosphate geranylgeranyltransferase; phytoene synthase; obsolete duplicate of rxn05031
RXN1F-144.d (rxn28800): 2 Geranylgeranyl diphosphate => 2 PPi + Phytoene. EC 2.5.1.32; KEGG R07916; Rhea 32451, 32452, 32453, 32454
prephytoene-diphosphate synthase (rxn28890): Prephytoene diphosphate <=> PPi + 15-cis-Phytoene. EC 2.5.1.32; KEGG R04218; MetaCyc RXNARA-8002; Rhea 34479, 34480, 34481, 34482; also called PSase; geranylgeranyl-diphosphate geranylgeranyltransferase; geranylgeranyl-diphosphate:geranylgeranyl-diphosphate geranylgeranyltransferase; phytoene synthase; obsolete duplicate of rxn02945
geranylgeranyl-diphosphate:geranylgeranyl-diphosphate geranylgeranyltransferase (15-cis-phytoene forming) (rxn40063): 2 Geranylgeranyl diphosphate => 2 PPi + 15-cis-Phytoene. EC 2.5.1.32; KEGG R10177; MetaCyc RXN-13323; Rhea 34475, 34476, 34477, 34478
Dimethylallyl-diphosphate:L-tryptophan dimethylallyltransferase (rxn01212): L-Tryptophan + DMAPP => PPi + 4-(3-Methylbut-2-enyl)-L-tryptophan. EC 2.5.1.34; KEGG R01657; MetaCyc TRYPTOPHAN-DIMETHYLALLYLTRANSFERASE-RXN; Rhea 14173, 14174, 14175, 14176; also called 4-(gamma,gamma-dimethylallyl)tryptophan synthase; 4-dimethylallyltryptophan synthase; DMAT synthetase; dimethylallyl-diphosphate:L-tryptophan 4-dimethylallyltransferase
R02943 (rxn02109): L-Tryptophan + DMAPP => PPi + Dimethylallyltryptophan. EC 2.5.1.34; KEGG R02943
Dimethylallyl-diphosphate:aspulvinone-E dimethylallyltransferase (rxn02693): 2 DMAPP + Aspulvinone E => 2 PPi + Aspulvinone H. EC 2.5.1.35; KEGG R03799; MetaCyc ASPULVINONE-DIMETHYLALLYLTRANSFERASE-RXN; Rhea 13809, 13810, 13811, 13812; also called aspulvinone dimethylallyltransferase; dimethylallyl pyrophosphate:aspulvinone dimethylallyltransferase
Trihydroxypterocarpan dimethylallyltransferase (rxn02471): DMAPP + (-)-Glycinol => PPi + 2 H+ + Glyceollin. EC 2.5.1.36; MetaCyc 2.5.1.36-RXN; also called Glyceollin synthase; not balanced as written (CI:2)
dimethylallyl-diphosphate:(6aS,11aS)-3,6a,9-trihydroxypterocarpan dimethylallyltransferase (rxn05032): DMAPP + (-)-Glycinol => PPi + Glyceocarpin. EC 2.5.1.36; KEGG R07271; MetaCyc RXN-4510; Rhea 19345, 19346, 19347, 19348; also called dimethylallyl-diphosphate:(6aS,11aS)-3,6a,9-trihydroxypterocarpan; dimethylallyl-diphosphate:(6aS,11aS)-3,6a,9-trihydroxypterocarpan dimethyltransferase; dimethylallylpyrophosphate:3,6a,9-trihydroxypterocarpan dimethylallyltransferase; dimethylallylpyrophosphate:trihydroxypterocarpan dimethylallyl transferase
dimethylallyl-diphosphate:(6aS,11aS)-3,6a,9-trihydroxypterocarpan dimethylallyltransferase (rxn05033): DMAPP + (-)-Glycinol => PPi + 4-Dimethylallylglycinol. EC 2.5.1.36; KEGG R07272; MetaCyc RXN-4509; Rhea 23184, 23185, 23186, 23187; also called dimethylallyl-diphosphate:(6aS,11aS)-3,6a,9-trihydroxypterocarpan; dimethylallyl-diphosphate:(6aS,11aS)-3,6a,9-trihydroxypterocarpan dimethyltransferase; dimethylallylpyrophosphate:3,6a,9-trihydroxypterocarpan dimethylallyltransferase; dimethylallylpyrophosphate:trihydroxypterocarpan dimethylallyl transferase
glyceollin synthase (rxn23953): DMAPP + (-)-Glycinol => PPi + 4-Dimethylallylglycinol. EC 2.5.1.36; KEGG R07272; MetaCyc RXN-4509; Rhea 23184, 23185, 23186, 23187; also called dimethylallyl-diphosphate:(6aS,11aS)-3,6a,9-trihydroxypterocarpan; dimethylallyl-diphosphate:(6aS,11aS)-3,6a,9-trihydroxypterocarpan dimethylallyltransferase; dimethylallyl-diphosphate:(6aS,11aS)-3,6a,9-trihydroxypterocarpan dimethyltransferase; dimethylallylpyrophosphate:3,6a,9-trihydroxypterocarpan dimethylallyltransferase; obsolete duplicate of rxn05033
glyceollin synthase (rxn23954): DMAPP + (-)-Glycinol => PPi + Glyceocarpin. EC 2.5.1.36; KEGG R07271; MetaCyc RXN-4510; Rhea 19345, 19346, 19347, 19348; also called dimethylallyl-diphosphate:(6aS,11aS)-3,6a,9-trihydroxypterocarpan; dimethylallyl-diphosphate:(6aS,11aS)-3,6a,9-trihydroxypterocarpan dimethylallyltransferase; dimethylallyl-diphosphate:(6aS,11aS)-3,6a,9-trihydroxypterocarpan dimethyltransferase; dimethylallylpyrophosphate:3,6a,9-trihydroxypterocarpan dimethylallyltransferase; obsolete duplicate of rxn05032
S-Adenosyl-L-methionine:nocardicin-E 3-amino-3-carboxypropyltransferase (rxn06304): S-Adenosyl-L-methionine + Nocardicin E <=> H+ + 5-Methylthioadenosine + Isonocardicin A. EC 2.5.1.38; KEGG R03072; MetaCyc ISONOCARDICIN-SYNTHASE-RXN; also called 3-amino-3-carboxypropyltransferase; S-Adenosyl-L-methionine:nocardicin-E; isonocardicin synthase; nocardicin aminocarboxypropyltransferase
unnamed reaction (rxn44217): S-Adenosyl-L-methionine + Nocardicin F <=> H+ + 5-Methylthioadenosine + Isonocardicin A. EC 2.5.1.38; MetaCyc RXN-17844; Rhea 19845, 19846, 19847, 19848
solanesyl-diphosphate:4-hydroxybenzoate nonaprenyltransferase (rxn05034): 4-Hydroxybenzoate + Solanesyl diphosphate => PPi + Nonaprenyl-4-hydroxybenzoate. EC 2.5.1.39; KEGG R07273; MetaCyc 2.5.1.39-RXN, RXN-12945; BiGG BET2, COQ1, COQ2, COX10, RAM1, RER2; Rhea 17709, 17710, 17711, 17712; also called 4-hydroxybenzoate nonaprenyltransferase; Geranylgeranyl transferase type-2 subunit beta
Polyisopentenylpyrolinate:4-hydroxybenzoate nonaprenyltransferase (rxn06833): 4-Hydroxybenzoate [outside] + Polyprenyl diphosphate [inside] <=> PPi [inside] + H+ [inside] + 4-Hydroxy-3-polyprenylbenzoate [outside]. EC 2.5.1.39
RXN-9003.m (rxn09574): 4-Hydroxybenzoate + Farnesylfarnesylgeraniol <=> PPi + 3-Octaprenyl-4-hydroxybenzoate (5 repeating units). EC 2.5.1.39; MetaCyc RXN-9003; BiGG HBZOPT6m; also called Hydroxybenzoate octaprenyltransferase; not balanced as written (MI:C:-10/H:-16)
4-hydroxybenzoate nonaprenyltransferase (rxn17640): 4-Hydroxybenzoate + Solanesyl diphosphate => PPi + Nonaprenyl-4-hydroxybenzoate. EC 2.5.1.39; KEGG R07273; MetaCyc 2.5.1.39-RXN, RXN-12945; BiGG BET2, COQ1, COQ2, COX10, RAM1, RER2; Rhea 17709, 17710, 17711, 17712; also called Geranylgeranyl transferase type-2 subunit beta; solanesyl-diphosphate:4-hydroxybenzoate nonaprenyltransferase; obsolete duplicate of rxn05034, rxn37934
p-hydroxybenzoic-polyprenyl transferase (rxn21732): 4-Hydroxybenzoate + Polyisoprenyl-Diphosphates <=> PPi + H+ + 4-Hydroxy-3-polyprenylbenzoates. EC 2.5.1.39; MetaCyc RXN-11368; also called 4-hydroxybenzoate nonaprenyltransferase; 4-hydroxybenzoate polyprenyltransferase; 4-hydroxybenzoate transferase; nonaprenyl-4-hydroxybenzoate transferase
RXN-9222.c (rxn21733): 4-Hydroxybenzoate + all-trans-Heptaprenyl diphosphate => PPi + 3-heptaprenyl-4-hydroxybenzoate. EC 2.5.1.39; MetaCyc RXN-9222; Rhea 44560, 44561, 44562, 44563
4-hydroxybenzoate decaprenyltransferase (rxn21734): 4-Hydroxybenzoate + all-trans-Decaprenyl diphosphate => PPi + 3-decaprenyl-4-hydroxybenzoate. EC 2.5.1.39; MetaCyc RXN-9230; Rhea 44564, 44565, 44566, 44567
4-hydroxybenzoate nonaprenyltransferase (rxn37934): 4-Hydroxybenzoate + Solanesyl diphosphate => PPi + Nonaprenyl-4-hydroxybenzoate. EC 2.5.1.39; KEGG R07273; MetaCyc 2.5.1.39-RXN, RXN-12945; BiGG BET2, COQ1, COQ2, COX10, RAM1, RER2; Rhea 17709, 17710, 17711, 17712; also called Geranylgeranyl transferase type-2 subunit beta; solanesyl-diphosphate:4-hydroxybenzoate nonaprenyltransferase; obsolete duplicate of rxn05034, rxn17640
solanesyl-diphosphate:4-hydroxybenzoate nonaprenyltransferase (rxn38329): 4-Hydroxybenzoate + Polyisoprenyl-Diphosphates <=> PPi + H+ + 4-Hydroxy-3-polyprenylbenzoates. EC 2.5.1.39; MetaCyc RXN-11368; also called 4-hydroxybenzoate nonaprenyltransferase; 4-hydroxybenzoate polyprenyltransferase; 4-hydroxybenzoate transferase; nonaprenyl-4-hydroxybenzoate transferase; obsolete duplicate of rxn21732
RXN-9222.e (rxn38476): 4-Hydroxybenzoate + all-trans-Heptaprenyl diphosphate => PPi + 3-heptaprenyl-4-hydroxybenzoate. EC 2.5.1.39; MetaCyc RXN-9222; Rhea 44560, 44561, 44562, 44563; obsolete duplicate of rxn21733
RXN-9230.e (rxn38477): 4-Hydroxybenzoate + all-trans-Decaprenyl diphosphate => PPi + 3-decaprenyl-4-hydroxybenzoate. EC 2.5.1.39; MetaCyc RXN-9230; Rhea 44564, 44565, 44566, 44567; also called 4-hydroxybenzoate decaprenyltransferase; obsolete duplicate of rxn21734
Geranylgeranyl diphosphate:sn-glyceryl phosphate (rxn02903): Geranylgeranyl diphosphate + sn-Glyceryl phosphate <=> PPi + H+ + sn-3-O-(Geranylgeranyl)glycerol 1-phosphate. EC 2.5.1.41; also called geranylgeranyltransferase
Geranylgeranyl diphosphate:sn-glyceryl phosphate geranylgeranyltransferase (rxn11998): Glycerol-3-phosphate + Geranylgeranyl diphosphate <=> PPi + sn-3-O-(Geranylgeranyl)glycerol 1-phosphate. EC 2.5.1.41; KEGG R04158
prenyltransferase (rxn17641): Geranylgeranyl diphosphate + DL-Glyceryl 1-phosphate <=> PPi + sn-3-O-(geranylgeranyl)glyceryl 1-phosphate. EC 2.5.1.41; MetaCyc 2.5.1.41-RXN; also called (S)-3-O-geranylgeranylglyceryl phosphate synthase; (S)-GGGP synthase; (S)-geranylgeranylglyceryl phosphate synthase; GGGP synthase
Geranylgeranyl diphosphate:sn-3-O-(geranylgeranyl)glycerol 1-phosphate geranylgeranyltransferase (rxn03114): Geranylgeranyl diphosphate + sn-3-O-(Geranylgeranyl)glycerol 1-phosphate <=> PPi + 2,3-Bis-O-(geranylgeranyl)glycerol 1-phosphate. EC 2.5.1.42; KEGG R04520; Rhea 18109, 18110, 18111, 18112; also called 1-phosphate geranylgeranyltransferase; Geranylgeranyl diphosphate:sn-3-O-(geranylgeranyl)glycerol
geranylgeranyloxyglycerol phosphate geranylgeranyltransferase (rxn17642): Geranylgeranyl diphosphate + sn-3-O-(geranylgeranyl)glyceryl 1-phosphate <=> PPi + 2,3-Bis-O-(geranylgeranyl)glycerol 1-phosphate. EC 2.5.1.42; MetaCyc 2.5.1.42-RXN; also called (S)-2,3-di-O-geranylgeranylglyceryl phosphate synthase; DGGGP synthase; DGGGPS; geranylgeranyl diphosphate:sn-3-O-(geranylgeranyl)glycerol 1-phosphate geranylgeranyltransferase
geranylgeranyloxyglycerol phosphate geranylgeranyltransferase (rxn17643): Geranylgeranyl diphosphate + sn-3-O-(geranylgeranyl)glyceryl 1-phosphate <=> PPi + 2,3-Bis-O-(geranylgeranyl)glycerol 1-phosphate. EC 2.5.1.42; MetaCyc 2.5.1.42-RXN; also called (S)-2,3-di-O-geranylgeranylglyceryl phosphate synthase; DGGGP synthase; DGGGPS; geranylgeranyl diphosphate:sn-3-O-(geranylgeranyl)glycerol 1-phosphate geranylgeranyltransferase; obsolete duplicate of rxn17642
S-adenosyl-L-methionine:S-adenosyl-L-methionine 3-amino-3-carboxypropyltransferase (rxn00055): 3 S-Adenosyl-L-methionine <=> 4 H+ + 3 5-Methylthioadenosine + Nicotianamine. EC 2.5.1.43; KEGG R00075; MetaCyc 2.5.1.43-RXN; Rhea 16481, 16482, 16483, 16484; also called 3-amino-3-carboxypropyltransferase; S-adenosyl-L-methionine:S-adenosyl-L-methionine; S-adenosyl-L-methionine:S-adenosyl-L-methionine:S-adenosyl-L-methionine 3-amino-3-carboxypropyltransferase; S-adenosyl-L-methionine:S-adenosyl-L-methionine:S-adenosyl-Lmethionine 3-amino-3-carboxypropyltransferase
S-adenosyl-L-methionine:S-adenosyl-L-methionine:S-adenosyl-Lmethionine 3-amino-3-carboxypropyltransferase (rxn37935): 3 S-Adenosyl-L-methionine <=> 4 H+ + 3 5-Methylthioadenosine + Nicotianamine. EC 2.5.1.43; KEGG R00075; MetaCyc 2.5.1.43-RXN; Rhea 16481, 16482, 16483, 16484; also called 3-amino-3-carboxypropyltransferase; S-adenosyl-L-methionine:S-adenosyl-L-methionine; S-adenosyl-L-methionine:S-adenosyl-L-methionine 3-amino-3-carboxypropyltransferase; S-adenosyl-L-methionine:S-adenosyl-L-methionine:S-adenosyl-L-methionine 3-amino-3-carboxypropyltransferase; obsolete duplicate of rxn00055
putrescine:putrescine 4-aminobutyltransferase (ammonia-forming) (rxn00015): 2 Putrescine <=> NH3 + Homospermidine. EC 2.5.1.44; KEGG R00018; MetaCyc 2.5.1.44-RXN; BiGG HSPMS; Rhea 18645, 18646, 18647, 18648; also called homospermidine synthase
Spermidine:putrescine 4-aminobutyltransferase (propane-1,3-diamine-forming) (rxn01405): Putrescine + Spermidine <=> 1,3-Propanediamine + Homospermidine. EC 2.5.1.44, 2.5.1.45; dG'0 0.1 +/- 0.5 kcal/mol (eQuilibrator); KEGG R01919; MetaCyc 2.5.1.45-RXN; Rhea 11236, 11237, 11238, 11239; also called (propane-1,3-diamine-forming); Spermidine:putrescine 4-aminobutyltransferase; homospermidine synthase (spermidine-specific)
homospermidine synthase (rxn30077): 2 Putrescine <=> NH3 + Homospermidine. EC 2.5.1.44; KEGG R00018; MetaCyc 2.5.1.44-RXN; BiGG HSPMS; Rhea 18645, 18646, 18647, 18648; also called Putrescine:putrescine 4-aminobutyltransferase (ammonia-forming); putrescine:putrescine 4-aminobutyltransferase (ammonia-forming); obsolete duplicate of rxn00015
Spermidine:eIF5A-lysine 4-aminobutyltransferase (propane-1,3-diamine-forming) (rxn06900): Spermidine + [enzyme]-lysine <=> 1,3-Propanediamine + [eIF5A-precursor]-deoxyhypusine. EC 2.5.1.46; KEGG R05329; also called (propane-1,3-diamine-forming); Spermidine:eIF5A-lysine 4-aminobutyltransferase
spermidine:NAD+ oxidoreductase (rxn07308): NAD + Spermidine <=> NADH + H+ + Dehydrospermidine. EC 2.5.1.46; KEGG R07477; MetaCyc RXN-13414; Rhea 19905, 19906, 19907, 19908
[eIF5A-precursor]-deoxyhypusine:NAD+ oxidoreductase (rxn07309): NADH + H+ + N-(4-Aminobutylidene)-[enzyme]-lysine <=> NAD + [eIF5A-precursor]-deoxyhypusine. EC 2.5.1.46; KEGG R07478
dehydrospermidine:[enzyme]-lysine N-4-aminobutylidenetransferase (rxn07310): [enzyme]-lysine + Dehydrospermidine <=> 1,3-Propanediamine + N-(4-Aminobutylidene)-[enzyme]-lysine. EC 2.5.1.46; KEGG R07479
spermidine:eIF5A-lysine 4-aminobutyltransferase (propane-1,3-diamine-forming) (rxn17644): Spermidine + EIF5A-LYSINE <=> 1,3-Propanediamine + CPD-9973. EC 2.5.1.46; MetaCyc 2.5.1.46-RXN; also called [eIF5A-precursor]-lysine:spermidine 4-aminobutyltransferase (propane-1,3-diamine-forming); deoxyhypusine synthase
O3-acetyl-L-serine:hydrogen-sulfide 2-amino-2-carboxyethyltransferase (rxn00649): H2S + O-Acetyl-L-serine => Acetate + L-Cysteine. EC 2.5.1.47, 2.5.1.65; KEGG R00897; MetaCyc ACSERLY-RXN; BiGG CYSS, CYSSr, YGR012W; Rhea 14829, 14830, 14831, 14832; also called 3-O-acetyl-L-serine:hydrogen-sulfide 2-amino-2-carboxyethyltransferase; Cysteine synthase; O-acetyl-L-serine sulfhydrylase; O-acetyl-L-serine sulfohydrolase
O3-Acetyl-L-serine acetate-lyase (adding hydrogen sulfide) (rxn02246): H2S2O3 + O-Acetyl-L-serine <=> Acetate + H+ + S-sulfocysteine. EC 2.5.1.47, 2.5.1.48; KEGG R03132; MetaCyc SULFOCYS-RXN; BiGG CYSS2, SLCYSS; also called O-acetyl-L-serine sulfhydrylase; cysteine synthase (S-sulfo-L-cysteine)